WDR5: pathway-derived functional interactions
Reactome functional interaction network. Organism: Homo sapiens.

- WDR5 acts on [catalysis, same complex, same reaction, shared input] POLR2A, POLR2B, POLR2C, POLR2D, POLR2E, POLR2F, POLR2G, POLR2H, POLR2I, POLR2J, POLR2K, POLR2L.
- WDR5 acts on [catalysis, same complex, shared input] EP300, NCOA3, RARA, RARG, RXRA.
- WDR5 acts on [catalysis, shared input] AJUBA, EED, EZH2, HDAC3, NCOR1, RBBP4, RBBP7, SUZ12.
- WDR5 acts on and is inhibited (-) by [activation, inhibition, same complex, same reaction, shared input] EGR2.
- WDR5 acts on and is inhibited (-) by [activation, inhibition] HDAC1, HOXB3, PRMT6, SIN3A.
- WDR5 acts on and is inhibited (-) by [catalysis, inhibition, same complex, same reaction, shared input] H3-3A, H3C1, H3C15, H4C1.
- WDR5 is acted on by [activation] HOXA1.
- WDR5 is acted on by [catalysis] COPS2, COPS3, COPS4, COPS5, COPS6, COPS7A, COPS7B, COPS8, GPS1.
- WDR5 is functionally linked, without direction, to [same complex, same reaction, shared input] ASH2L, DPY30, HOXB1, KDM6A, KMT2C, KMT2D, MEIS1, NCOA6, PAGR1, PAXIP1, PBX1, PKNOX1, RBBP5.
- WDR5 is functionally linked, without direction, to [same complex, shared input] AKAP8L, BOD1, BOD1L1, CAND1, CCDC22, CCNC, CDK8, COMMD1, CREBBP, CTCF, CXXC1, DR1, EOMES, GATA1, HCFC1, HCFC2, JUN, KANSL1, KANSL2, KANSL3, KAT14, KAT2A, KAT2B, KAT8, KMT2A, KMT2B, MAFB, MBIP, MCRS1, MED1, MED10, MED12, MED13, MED14, MED16, MED17, MED20, MED23, MED24, MED27, MED30, MED31, MED4, MED6, MED7, MEN1, NCOA1, NCOA2, NCOA4, NEDD8, OGT, PAX6, PER1, PER2, PHF20, PHF20L1, PPARG, PPARGC1A, PPARGC1B, PRMT1, PSIP1, RARB, SETD1A, SETD1B, SGF29, TADA2A, TADA3, TBXT, UBE2M, WDR82, YEATS2, YY1, ZFPM1, ZZZ3.
- WDR5 is functionally linked, without direction, to [same complex] CUL4A, CUL4B, DDB1, RBX1.
- WDR5 is functionally linked, without direction, to [same reaction] CNOT6, CNOT9, PIAS2, ZNF335.
- WDR5 is functionally linked, without direction, to [shared input] PCGF2.
- WDR5 is inhibited by (-) [inhibition, same complex, shared input] CBFB, RUNX1.